Pathway figure: Comprehensive Transcriptome and Metabolic Profiling of Petal Color Development in Lycoris sprengeri
Paper: Comprehensive Transcriptome and Metabolic Profiling of Petal Color Development in Lycoris sprengeri. Feng Yang, et al. Front Plant Sci. 2021;12:747131. PMC8678534, F1

Caption: Simplified model of the flavonoid pathway, comprising the general phenylpropanoid pathway, the anthocyanin branch, and other subgroups of flavonoid end products. CHS, chalcone synthase; F3H, flavanone 3-hydroxylase; DFR, dihydroflavonol-4-reductase; ANS, anthocyanidin synthase; F3′H, flavonoid 3′-hydroxylase; FLS, flavonol synthase; F3′5′H, flavonoid 3′,5′-hydroxylase; LAR, leucoanthocyanidin 4-reductase.
